The insulin receptor (IR) with its two subtypes IR-A and IR-B, the insulin growth factor 1 receptor (IGF-1R) and the hybrid receptors (IGF-1R/IR-A and IGF-1R/IR-B)
The Role of Insulin and Insulin-like Growth Factors in the Increased Risk of Cancer in Diabetes. Derek LeRoith, et al. Rambam Maimonides Med J. 2011 Apr;2(2):e0043. PMC3678929, F1

The insulin receptor (IR) with its two subtypes IR-A and IR-B, the insulin growth factor 1 receptor (IGF-1R) and the hybrid receptors (IGF-1R/IR-A and IGF-1R/IR-B). Structurally, IR and the IGF-1R have two extracellular α-subunits and two transmembrane β-subunits that are joined to each other by disulfide bonds. Affinity, insulin binds with high affinity to IR-A or IR-B but has low affinity for IGF-1R, while insulin has no binding to the hybrid receptors. IGF-1 binds to the IGF-1R and to the hybrid receptors IGF-1R/IR-A or IGF-1R/IR-B. IGF-2 binds to IR-A, IGF-1R, or to IGF-1R/IR-A hybrid receptor. Signaling, ligand binding to insulin receptor-A or to IGF-1 receptor mediates the mitogenic signaling pathway, while ligand binding to insulin receptor-B activates metabolic signaling. Binding to the hybrid receptors, leading to mitogenic or metabolic signaling, is determined by the IR isoform that formed the hybrid receptors.

Possible Homo sapiens genes, matched automatically to the figure's text: IGF2, IGF1, IGF1R
